# nuclear receptor-binding factor 2
KEGG ortholog K21246
Symbol: NRBF2

## Pathways
Autophagy - animal (map04140)
Alzheimer disease (map05010)
Amyotrophic lateral sclerosis (map05014)
Huntington disease (map05016)
Spinocerebellar ataxia (map05017)
Pathways of neurodegeneration - multiple diseases (map05022)

## Functional classification
KEGG Orthology (KO) > Brite Hierarchies > Protein families: genetic information processing > Membrane trafficking
Membrane trafficking > Autophagy > Autophagosome formation proteins > PI3K complex

## Genes in model organisms
Homo sapiens (human): NRBF2
Mus musculus (house mouse): Nrbf2
Rattus norvegicus (rat): 100363472, Nrbf2l1, Nrbf2
Danio rerio (zebrafish): nrbf2b, nrbf2a

## References
Flores AM et al. Isolation and functional analysis of a keratinocyte-derived, ligand-regulated nuclear receptor comodulator. J Invest Dermatol 123:1092-101 (2004) doi:10.1111/j.0022-202X.2004.23424.x
Cao Y et al. NRBF2 regulates macroautophagy as a component of Vps34 Complex I. Biochem J 461:315-22 (2014) doi:10.1042/BJ20140515
